6 reactions in ModelSEED biochemistry, ordered through shared intermediates.

1. rxn02509 | 2-methyl-3-phytyl-1,4-naphthoquinone:oxidized-dithiothreitol oxidoreductase | H2O + Oxidized dithiothreitol + Vitamin K1 <=> Dithiothreitol + Vitamin K1 oxide | EC 1.1.4.1
2. rxn21041 | peptidyl-glutamate 4-carboxylase | H2O + Vitamin K1 oxide + CPD-11500 <=> O2 + CO2 + CPD-11501 + Protein-Glutamates | EC 4.1.1.90
3. rxn47637 | unnamed reaction | H+ + Vitamin K1 + NADH-P-OR-NOP <=> Phytonadiol + NAD-P-OR-NOP
4. rxn46123 | unnamed reaction | Vitamin K1 + Red-Thioredoxin <=> Phytonadiol + Ox-Thioredoxin | EC 1.1.4.-
5. rxn47631 | unnamed reaction | H2O + Vitamin K1 + Ox-Thioredoxin <=> Vitamin K1 oxide + Red-Thioredoxin | EC 1.17.4.4
6. rxn48044 | unnamed reaction | H2O + H+ + Vitamin K1 oxide + CPD-11500 <=> O2 + CO2 + Phytonadiol + Protein-alpha-L-Glutamates | EC 4.1.1.90

Name of this MetaCyc pathway: vitamin K-epoxide cycle
Classes: Vitamin Biosynthesis; Cofactor, Prosthetic Group, Electron Carrier, and Vitamin Biosynthesis